Organism: Pseudomonas entomophila L48
Source: RegPrecise 3
Regulator type: Transcription factor
Size: 6 genes in 2 operons
Method: comparative genomics reconstruction; positions are relative to the first gene's start codon

Regulated operons:
- benE-COG665 (DadA)-COG251 (TdcF)-thrC-glyA. Sites: ATTGAAACAAATCAAT at -87 (score 5.6); ACTCAATCGAATCAAT at -44 (score 4.9). Genes: benE (PSEEN3859): Benzoate transport protein; COG665 (DadA) (PSEEN3860): Glycine/D-amino acid oxidases (deaminating); COG251 (TdcF) (PSEEN3861): Putative translation initiation inhibitor, yjgF family; thrC (PSEEN3862): Threonine synthase (EC 4.2.3.1); glyA (PSEEN3863): Serine hydroxymethyltransferase (EC 2.1.2.1).
- PSEEN3858. Sites: ATTGATTCGATTGAGT at -290 (score 4.9); ATTGATTTGTTTCAAT at -247 (score 5.6). Genes: PSEEN3858: Transcriptional regulator, GntR family domain / Aspartate aminotransferase (EC 2.6.1.1).

Regulon: PP0486 regulon
Biological process: Metabolite transport
Regulator family: GntR/MocR
Regulator locus tag: PSEEN3858
Regulog: PP0486 - Pseudomonadaceae
